6alpha-Hydroxycampestanol (cpd14524) in ModelSEED biochemistry

formula C28H50O2, charge 0, mass 418.0; SMILES CC(C)[C@H](C)CC[C@@H](C)[C@H]1CC[C@H]2[C@@H]3C[C@H](O)[C@H]4C[C@@H](O)CC[C@]4(C)[C@H]3CC[C@]12C; InChIKey XOCKKQKIUYNBRG-XYCVKZCMSA-N

Synonyms: (6alpha)-hydroxycampestanol; hydroxycampestanol

KEGG C15788; MetaCyc CPD-711

Formed in:
- O2 + AH2 + Campestanol <=> H2O + A + 6alpha-Hydroxycampestanol (rxn07299)
- O2 + Campestanol + Donor-H2 <=> H2O + 6alpha-Hydroxycampestanol + Acceptor (rxn24247, EC 1.14.-.-)
Consumed in:
- 6alpha-Hydroxycampestanol => 2 H+ + 6-Oxocampestanol (rxn07300)
- 6alpha-Hydroxycampestanol + Acceptor <=> 6-Oxocampestanol + Donor-H2 (rxn44301)